Curated chemical-gene interactions, Comparative Toxicogenomics Database
Organism: Electrophorus electricus

Interactions in context:
- ACHE protein results in increased hydrolysis of the compound (PMID 18970653, 1909249)
- Dichlorvos inhibits the reaction [ACHE protein results in increased hydrolysis of the compound] (PMID 18970653)

Compound: Acetylcholine (MeSH D000109)
